Organism: Homo sapiens

Regulation collected from pathway and interaction resources:
CDK2 (Cyclin-dependent kinase 2) inhibits [this gene product] [BioGRID, HINT, HPRD, HPRD-phos, Kinexus, PhosphoPoint, PhosphoSite, REACH, SIGNOR, Sparser, dbPTM, iPTMnet, phosphoELM; PMID 11278991, 18243139, 17287340, 17924679, 18212344, 19651622, 20068231, 16376875, 12058066, 15190079, 16083285, 17081983, 81161106, 17535915, 17942908, 18165222, 20333249, 23840880, 24998852, 26993766, 32076484, 32092641, 14670079, 19561638, 19933706, 19933848, 21272329, 22285574, 23627734, 24282525, 24282781, 24290756, 25531824, 25590559, 25918010, 25922180, 26123729, 27553022, 27998958, 30478982, 34201061, 16565220, 18220336, 18318008, 18669648, 18691976, 19007248, 19367720, 19369195, 19413330, 19690332]
CDK1 (Cyclin-dependent kinase 1) inhibits [this gene product] [ELM, HPRD, HPRD-phos, Kinexus, NetworKIN, PhosphoPoint, PhosphoSite, REACH, RLIMS-P, SIGNOR, Sparser, dbPTM, iPTMnet, phosphoELM; PMID 12058066, 11278991, 17287340, 20068231, 14670079, 15190079, 16083285, 17081983, 17570479, 7213797, 81161106, 26536659, 16912078, 19933706, 22285574, 25908633, 27253419, 27553022, 27619510, 17924679, 18669648, 20333249]
AURKA (Aurora kinase A) acts on [this gene product] [PhosphoSite, iPTMnet; PMID 15082766, 16565220, 16912078, 18318008, 18491316, 19367720, 19562805, 20058876, 20230923, 21472563, 23628362, 24857377, 30453269, 32606971]
CDKN2A (Tumor suppressor ARF) inhibits [this gene product] [HINT, InnateDB, SIGNOR, SPIKE; PMID 15989956, 16679321, 16957780, 23851489, 25600590, 29283500, 19901969, 14636574]
CDKN2A (Cyclin-dependent kinase inhibitor 2A) inhibits [this gene product] [HINT, InnateDB, SIGNOR, SPIKE; PMID 15989956, 16679321, 16957780, 23851489, 25600590, 29283500, 19901969, 14636574]
PLK1 (Serine/threonine-protein kinase PLK1) activates [this gene product] [HPRD, HPRD-phos, Kinexus, PhosphoPoint, PhosphoSite, REACH, RLIMS-P, SIGNOR, Sparser, iPTMnet, phosphoELM; PMID 15190079, 19413330, 19651622, 20068231, 17081983, 20352051, 27619510]
ALK (ALK tyrosine kinase receptor) acts on [this gene product] [HPRD, PhosphoPoint, PhosphoSite; PMID 11888936, 11110708, 9819383]
CCNE2+CDK2 complex inhibits [this gene product] [SIGNOR; PMID 11278991, 12058066, 14670079]
EIF2AK2 (Interferon-induced, double-stranded RNA-activated protein kinase) acts on [this gene product] [HINT, HPRD, IntAct, PhosphoPoint, SPIKE; PMID 12882984, 16957780, 33961781]
GRK5 (G protein-coupled receptor kinase 5) acts on [this gene product] [REACH, RLIMS-P, Sparser, iPTMnet; PMID 22467873, 27326393, 33507833]
PLK2 (Serine/threonine-protein kinase PLK2) activates [this gene product] [PhosphoSite, REACH, RLIMS-P, Reactome, SIGNOR, iPTMnet; PMID 15190079, 20352051, 25590559]
USP36 (Ubiquitin carboxyl-terminal hydrolase 36) activates [this gene product] [HINT, SIGNOR; PMID 19679658, 33961781, 19208757]
AKT1 (RAC-alpha serine/threonine-protein kinase) inhibits [this gene product] [InnateDB, PhosphoSite, SIGNOR; PMID 18931307, 25071014]
AURKB (Aurora kinase B) activates [this gene product] [IntAct, PhosphoSite, Sparser, Wang; PMID 24857377, 32606971]
CDK6 (Cyclin-dependent kinase 6) acts on [this gene product] [HPRD, PhosphoSite, REACH, iPTMnet, phosphoELM; PMID 20333249, 27998958]
NEK2 (Serine/threonine-protein kinase Nek2) acts on [this gene product] [PhosphoSite, Sparser, iPTMnet; PMID 23851489, 35056661]
BRCA1 (Breast cancer type 1 susceptibility protein) activates [this gene product] [BioGRID, Wang; PMID 15184379]
CCNB1+CDK1 complex inhibits [this gene product] [SIGNOR; PMID 12058066]
CDK4 (Cyclin-dependent kinase 4) acts on [this gene product] [REACH, iPTMnet; PMID 27998958]
CHUK (Inhibitor of nuclear factor kappa-B kinase subunit alpha) activates [this gene product] [REACH, SIGNOR, Sparser; PMID 24290756]
DUSP3 (Dual specificity protein phosphatase 3) inhibits [this gene product] [SIGNOR; PMID 33777934]
GZMM (Granzyme M) activates [this gene product] [InnateDB, Wang; PMID 19103589]
MAP3K14 (Mitogen-activated protein kinase kinase kinase 14) acts on [this gene product] [PhosphoPoint, SPIKE; PMID 14743216]
MAPK8 (Mitogen-activated protein kinase 8) activates [this gene product] [NetworKIN, PhosphoNetworks, Wang; PMID 17570479]
MYC (Myc proto-oncogene protein) activates [this gene product] [SPIKE, Wang; PMID 17093053]
PADI4 (Protein-arginine deiminase type-4) activates [this gene product] [SPIKE; PMID 19843866]
PRKCA (Protein kinase C alpha type) acts on [this gene product] [HPRD, NetworKIN, PhosphoSite, phosphoELM; PMID 17570479]
RNF144B (E3 ubiquitin-protein ligase RNF144B) inhibits [this gene product] [SIGNOR; PMID 20864535]
Signalling regulators without a cited paper, each activates [this gene product]: ARNT, BARD1, BMX, FGR, HIF1A, MAX, PRKACA [Wang]; CDK9, DYRK1B, DYRK4, MAPKAPK5, PRKCH, STK16, TNNI3K, TYK2, YES1 [PhosphoNetworks, Wang]; PRKCD [HPRD, PhosphoNetworks, PhosphoSite, Wang, phosphoELM]
Signalling regulators without a cited paper, each acts on [this gene product]: ATR, PLK3 [HPRD, PhosphoSite, iPTMnet, phosphoELM]; CDC7, CSNK2A1 [PhosphoSite]; MAP3K8 [PhosphoSite, iPTMnet]; PRKCB, PRKCE, PRKCG [HPRD, PhosphoSite, phosphoELM]
Signalling regulators without a cited paper, each inhibits [this gene product]: SERPINE1 [Wang]
MYC (Myc proto-oncogene protein) induces transcription of [this gene product] [DoRothEA-reviews, ENCODE-proximal, ExTRI, FANTOM4, NTNU.Curated, RegNetwork, TFactS, TRED, DoRothEA confidence A; PMID 11085504, 11983916, 14519204, 15589822, 16857742, 23271972]
YY1 (Transcriptional repressor protein YY1) represses transcription of [this gene product] [ExTRI, NTNU.Curated; PMID 16170350, 9092633]
CTNNB1 (Catenin beta-1) induces transcription of [this gene product] [TFactS; PMID 12095419]
HIF1A (Hypoxia-inducible factor 1-alpha) induces transcription of [this gene product] [ExTRI, TFe, DoRothEA confidence A; PMID 15310764]
STAT5A (Signal transducer and activator of transcription 5A) represses transcription of [this gene product] [ExTRI, NTNU.Curated; PMID 17922009]
TFAP2A (Transcription factor AP-2-alpha) induces transcription of [this gene product] [ExTRI, NTNU.Curated; PMID 20145123]
Small molecules without a cited paper, each acts on [this gene product]: 11626560, 30323, 444795, 49846579, 57379345, 9829523 [CancerDrugsDB]
Phosphorylation at Ser4 by PLK1 [HPRD, KEA, PhosphoSite, REACH, RLIMS-P, SIGNOR, Sparser, phosphoELM; PMID 15190079, 19413330, 19651622, 20068231, 17081983, 27619510]; PLK2 [PhosphoSite, REACH, RLIMS-P, Reactome, SIGNOR; PMID 15190079, 20352051, 25590559]; PLK3 [HPRD, PhosphoSite, phosphoELM]
Phosphorylation at Tyr17 by ALK [KEA; PMID 11110708, 9819383]
Phosphorylation at Tyr29 by ALK [KEA; PMID 11110708, 9819383]
Phosphorylation at Ser48 by AKT1 [PhosphoSite, SIGNOR; PMID 25071014]
Phosphorylation at Tyr67 by ALK [KEA; PMID 11110708, 9819383]
Phosphorylation at Ser70 by CDK1 [HPRD, PhosphoSite, SIGNOR, phosphoELM; PMID 19933706]; CDK2 [HPRD, PhosphoSite, SIGNOR, phosphoELM; PMID 19933706]; NEK2 [PhosphoSite, Sparser; PMID 35056661]
Phosphorylation at Ser88 by NEK2 [PhosphoSite, Sparser; PMID 35056661]
Phosphorylation at Ser125 by CDK2 [dbPTM; PMID 16565220, 17287340, 18220336, 18318008, 18669648, 18691976, 19007248, 19367720, 19369195, 19413330, 19690332]; CHUK [REACH, SIGNOR, Sparser; PMID 24290756]; AURKB [PhosphoSite, Sparser; PMID 32606971]; CSNK2A1 [PhosphoSite]; AURKA [PhosphoSite]; ATR [HPRD, PhosphoSite, phosphoELM]
Phosphorylation at Ser137 by CDC7 [PhosphoSite]
Phosphorylation at Thr199 by CDK2 [HPRD, KEA, PhosphoSite, REACH, SIGNOR, Sparser, phosphoELM; PMID 11278991, 17287340, 17924679, 18212344, 19651622, 20068231, 15190079, 16083285, 17081983, 81161106, 19561638, 19933848, 21272329, 22285574, 23627734, 24282525, 24282781, 24290756, 25531824, 25590559, 25918010, 25922180, 26123729, 27553022, 27998958, 30478982, 34201061]; CCNE2 [HPRD, KEA, PhosphoSite, REACH, SIGNOR, Sparser, phosphoELM; PMID 11278991, 17287340, 17924679, 18212344, 19651622, 20068231, 15190079, 16083285, 17081983, 81161106, 19561638, 19933848, 21272329, 22285574, 23627734, 24282525, 24282781, 24290756, 25531824, 25590559, 25918010, 25922180, 26123729, 27553022, 27998958, 30478982, 34201061]; CDK1 [HPRD, KEA, PhosphoSite, REACH, RLIMS-P, SIGNOR, Sparser, dbPTM, phosphoELM; PMID 11278991, 15190079, 16083285, 17081983, 17570479, 7213797, 81161106, 12058066, 16912078, 22285574, 25908633, 27253419, 27553022, 27619510, 17287340, 17924679, 20333249]; CDK6 [HPRD, PhosphoSite, REACH, phosphoELM; PMID 20333249, 27998958]; CCNB1 [SIGNOR; PMID 12058066]; CDC7 [PhosphoSite]; MAP3K8 [PhosphoSite]
Phosphorylation at Thr205 by CDK1 [HPRD, KEA; PMID 11278991, 17287340, 20068231, 14670079]
Phosphorylation at Thr208 by CDK1 [HPRD, KEA; PMID 11278991, 17287340, 20068231, 14670079]
Phosphorylation at Thr219 by CDK1 [HPRD, KEA, PhosphoSite, dbPTM, phosphoELM; PMID 12058066, 20068231]
Phosphorylation at Ser227 by PRKCA [HPRD, KEA, PhosphoSite, phosphoELM; PMID 17570479]; PRKCD [HPRD, PhosphoSite, phosphoELM]; PRKCB [HPRD, PhosphoSite, phosphoELM]; PRKCG [HPRD, PhosphoSite, phosphoELM]; PRKCE [HPRD, PhosphoSite, phosphoELM]
Phosphorylation at Thr234 by CDK1 [HPRD, KEA, PhosphoSite, REACH, SIGNOR, dbPTM, phosphoELM; PMID 11278991, 17287340, 20068231, 12058066, 14670079, 25908633, 26536659, 18669648]; CDK2 [HPRD, KEA, PhosphoSite, SIGNOR, phosphoELM; PMID 12058066, 11278991, 14670079]; CCNE2 [HPRD, KEA, PhosphoSite, SIGNOR, phosphoELM; PMID 12058066, 11278991, 14670079]; CCNB1 [SIGNOR; PMID 12058066]
Phosphorylation at Thr237 by CDK1 [HPRD, KEA, PhosphoSite, REACH, RLIMS-P, SIGNOR, dbPTM, phosphoELM; PMID 11278991, 17287340, 20068231, 12058066, 14670079, 17570479, 25908633, 26536659, 18669648]; CCNB1 [SIGNOR; PMID 12058066]
Binding partners, no direction known: CCDC124 [HINT, IntAct; PMID 35271311, 38029384]; EIF3E [HINT, IntAct, Lit-BM-17; PMID 26496610, 21988832, 23402259]; GADD45A [HINT, HPRD; PMID 15644315, 16772293]; GRB2 [HINT, HPRD; PMID 12577067, 9819383, 8633037]; HEMGN [HINT, IntAct, Lit-BM-17; PMID 22712502, 24740910]; HMGA1 [HINT, Lit-BM-17; PMID 16293633, 18850631]; HMGA2 [HINT, Lit-BM-17; PMID 16293633, 18850631]; LARP4 [HINT, IntAct; PMID 26496610, 35271311, 30021884]; LYAR [HINT, SPIKE; PMID 17353931, 35271311]; MDM2 [HINT, HPRD, IntAct; PMID 15144954, 22510990, 31406141]; NCL [HINT, HPRD, IntAct, Lit-BM-17, SPIKE; PMID 33961781, 35271311, 8620867, 10503877, 21048921, 16648475, 20431927, 16189514]; NPM2 [HINT, HuRI, IntAct; PMID 26871637, 33961781, 25416956, 31515488]; PA2G4 [HINT, InnateDB, SPIKE; PMID 17951246, 26496610, 15064750]; PELP1 [HINT, IntAct; PMID 21326211, 33961781]; PINX1 [HINT, IntAct, SPIKE; PMID 17353931, 28255170]; RELA [HINT, Lit-BM-17, SPIKE; PMID 19074833, 14743216, 21988832]; SENP3 [HINT, HPRD, IntAct, Lit-BM-17, SPIKE; PMID 18259216, 21326211, 33961781]; SUMO2 [HINT, SPIKE; PMID 18259216, 32786267]; TFAP2A [HINT, HPRD, Lit-BM-17, SPIKE; PMID 17318229, 19074833]; UBC [BioGRID, HINT, SPIKE; PMID 20713529, 18259216]

Intercellular roles and location: intracellular
SIGNOR pathways: Acute Myeloid Leukemia

Target: NPM1
Identifier: P06748
Protein name: Nucleophosmin